Felbamate + H2O <=> 2-Phenyl-1,3-propanediol monocarbamate + CO2 + Ammonia
KEGG reaction R08305

[Equation]
Felbamate + H2O <=> 2-Phenyl-1,3-propanediol monocarbamate + CO2 + Ammonia

[Compounds]
H2O (C00001, H2O)
CO2 (C00011, CO2)
Ammonia (C00014, NH3)
Felbamate (C07501, C11H14N2O4)
2-Phenyl-1,3-propanediol monocarbamate (C16586, C10H13NO3)

[Substrate-product pairs]
Felbamate / 2-Phenyl-1,3-propanediol monocarbamate (RC00041)

[Pathways]
Drug metabolism - cytochrome P450 (map00982)

[Comment]
esterase
